# TSG101 (tumor susceptibility 101)

Organism: Homo sapiens
Source: OmniPath curated transcription factor targets

Targets, with the resources that list them (3):
- CEP55 (centrosomal protein 55): CollecTRI, TRRUST; PMID 18948538
- EGFR (epidermal growth factor receptor): CollecTRI, TRRUST; PMID 19154774
- REG4 (regenerating family member 4): CollecTRI, TRRUST; PMID 18643869
